MNXR167937: reaction in the MetaNetX namespace

Reaction: 1-hexadecanoyl-3-octadecanoyl-sn-glycerol + (9Z)-octadecenoate + H(+) = 1-hexadecanoyl-2-(9Z)-octadecenoyl-3-octadecanoyl-sn-glycerol + H2O
Mass and charge balanced.

The same reaction in each source database:
- Rhea 41103: 1-hexadecanoyl-2-(9Z)-octadecenoyl-3-octadecanoyl-sn-glycerol + H2O = 1-hexadecanoyl-3-octadecanoyl-sn-glycerol + (9Z)-octadecenoate + H(+)
